8 reactions in ModelSEED biochemistry, ordered through shared intermediates.

1. ATP + Acetate <=> ADP + Acetylphosphate
  ATP:acetate phosphotransferase, rxn00225; EC 2.7.2.1, 2.7.2.15; dG'0 3.2 +/- 0.4 kcal/mol (openTECR)
2. Phosphate + Acetyl-CoA <=> CoA + Acetylphosphate
  acetyl-CoA:phosphate acetyltransferase, rxn00173; EC 2.3.1.8; dG'0 2.9 +/- 0.2 kcal/mol (openTECR)
3. Acetate + Butyryl-CoA <=> Acetyl-CoA + Butyrate
  Butanoyl-CoA:acetate CoA-transferase, rxn00875; EC 2.8.3.8; dG'0 1.5 +/- 1.5 kcal/mol (dGPredictor)
4. 2 Acetyl-CoA <=> CoA + Acetoacetyl-CoA
  Acetyl-CoA:acetyl-CoA C-acetyltransferase, rxn00178; EC 2.3.1.9; dG'0 5.7 +/- 0.6 kcal/mol (openTECR)
5. NADP + 3-Hydroxybutanoyl-CoA <=> NADPH + H+ + Acetoacetyl-CoA
  (S)-3-Hydroxybutanoyl-CoA:NADP+ oxidoreductase, rxn03861; EC 1.1.1.157, 1.1.1.36; dG'0 3.3 +/- 0.5 kcal/mol (eQuilibrator)
6. Butyryl-CoA + ETF-Oxidized <=> Crotonyl-CoA + ETF-Reduced
  short-chain acyl-coenzyme A dehydrogenase, rxn19247; EC 1.3.8.1
7. H2O + Crotonyl-CoA <=> 3-Hydroxybutanoyl-CoA
  R05595, rxn03874; EC 4.2.1.119, 4.2.1.17, 4.2.1.55; dG'0 -0.9 +/- 0.2 kcal/mol (openTECR)
8. CoA => 2 Acetyl-CoA
  unnamed reaction, rxn43338

These steps belong to the MetaCyc pathway acetyl-CoA fermentation to butanoate II.
Classes: Fermentation to Butanoate; Fermentation to Short-Chain Fatty Acids; ; Generation of Precursor Metabolite and Energy
Contains: acetate and ATP formation from acetyl-CoA I